IER2 (immediate early response 2)
Signalling relations curated in SPIKE. Organism: Homo sapiens.

Upstream: MYC inhibits (-) IER2 by transcription regulation. MYC putative target genes [Zeller 2006, PMID 17093053]